Compound: 4-Methylumbelliferone glucuronide
KEGG compound C11584
Also called: 4-Methylumbelliferyl glucuronide

## Properties
- Formula: C16H16O9
- Exact mass: 352.0794
- Mol weight: 352.29

## Classification
- Glycosides > O-glycosides > Coumarin glycosides

## Cross-references
- CAS: 6160-80-1
- PubChem: 13749
- NIKKAJI: J211.426G
